ARHGEF19 (Rho guanine nucleotide exchange factor (GEF) 19)
Signalling relations curated in SPIKE. Organism: Homo sapiens.

Member of: ARHGEFs (family)
Upstream: GRHL3 activates (+) ARHGEF19 by transcription regulation [Caddy 2010, PMID 20643356]
Downstream: ARHGEF19 activates (+) RHOA [Wang 2004, PMID 15485661]
Downstream: ARHGEF19 activates (+) CDC42 [Wang 2004, PMID 15485661]
Downstream: ARHGEF19 activates (+) RAC1 [Wang 2004, PMID 15485661]
Interacts with: RAC1 [PMID 18256687]; DVL1 (IP) [PMID 18256687]; DAAM1 (IP) [PMID 18256687]; RHOA [PMID 18256687]